# Neuraminidase (gene NA, UniProt A4U7A9, HMDBP14309)

Organism: Influenza A virus (A/Albany/12/1951(H1N1))
EC: 3.2.1.18
Specific function: Catalyzes the removal of terminal sialic acid residues from viral and cellular glycoconjugates. Cleaves off the terminal sialic acids on the glycosylated HA during virus budding to facilitate virus release. Additionally helps virus spread through the circulation by further removing sialic acids from the cell surface. These cleavages prevent self-aggregation and ensure the efficient spread of the progeny virus from cell to cell. Otherwise, infection would be limited to one round of replication. Described as a receptor-destroying enzyme because it cleaves a terminal sialic acid from the cellular receptors. May facilitate viral invasion of the upper airways by cleaving the sialic acid moieties on the mucin of the airway epithelial cells. Likely to plays a role in the budding process through its association with lipid rafts during intracellular transport. May additionally display a raft-association independent effect on budding. Plays a role in the determination of host range restriction on replication and virulence. Sialidase activity in late endosome/lysosome traffic seems to enhance virus replication.
Domains: Neur (PF00064)

## Gene Ontology
Biological process: viral budding from plasma membrane; carbohydrate metabolic process
Cellular component: virion membrane; host cell plasma membrane; integral to membrane
Molecular function: exo-alpha-(2->8)-sialidase activity; exo-alpha-(2->6)-sialidase activity; exo-alpha-(2->3)-sialidase activity; metal ion binding